Left side:
- a triacyl-sn-glycerol [triacyl-sn-glycerol]: CHEBI:64615; formula C6H5O6R3, charge 0; SMILES [1*]C(=O)OC[C@H](COC([3*])=O)OC([2*])=O
- H2O [water]: CHEBI:15377; formula H2O, charge 0; SMILES O
Right side:
- a 1,3-diacyl-sn-glycerol [1,3-diacyl-sn-glycerol]: CHEBI:77272; formula C5H6O5R2, charge 0; SMILES [1*]C(=O)OC[C@@H](O)COC([2*])=O
- a fatty acid [fatty acid anion]: CHEBI:28868; formula CO2R, charge -1; SMILES *C(=O)[O-]
- H(+) [hydron]: CHEBI:15378; formula H, charge 1; SMILES [H+]
Reaction SMILES (left to right): [1*]C(=O)OC[C@H](COC([3*])=O)OC([2*])=O.[H]O[H]>>[1*]C(=O)OC[C@@H](O)COC([2*])=O.*C(=O)[O-].[H+]
Status: approved, chemically balanced.

Enzymes curated in Swiss-Prot (4 proteins, 4 organisms):
- Mus musculus (Mouse): Pnpla2, Patatin-like phospholipase domain-containing protein 2 (Q8BJ56; physiological direction left-to-right; experimental; PMID:23066022)
- Bos taurus (Bovine): PNPLA2, Patatin-like phospholipase domain-containing protein 2 (Q2KI18; physiological direction left-to-right; by similarity)
- Homo sapiens (Human): PNPLA2, Patatin-like phospholipase domain-containing protein 2 (Q96AD5; physiological direction left-to-right; by similarity)
- Rattus norvegicus (Rat): Pnpla2, Patatin-like phospholipase domain-containing protein 2 (P0C548; physiological direction left-to-right; by similarity)

Literature: PMID:23066022

These participants make up RHEA:43732: a triacyl-sn-glycerol + H2O = a 1,3-diacyl-sn-glycerol + a fatty acid + H(+)
Gene Ontology function: GO:0004806 triacylglycerol lipase activity
Specific form of: a triacylglycerol + H2O = a 1,3-diacylglycerol + a fatty acid + H(+) (RHEA:38495)
General form of 1 reaction(s):
- 1,2-di-(9Z)-octadecenoyl-3-hexadecanoyl-sn-glycerol + H2O = 1-(9Z)-octadecenoyl-3-hexadecanoyl-sn-glycerol + (9Z)-octadecenoate + H(+) (RHEA:38423)
